Transaldolase (gene TALDO1, UniProt P37837, HMDBP00802, locus 11p15.5-p15.4)

Organism: Homo sapiens
Type: enzyme
EC: 2.2.1.2
Location: Cytoplasm (Probable)
General function: Involved in catalytic activity
Specific function: Transaldolase is important for the balance of metabolites in the pentose-phosphate pathway.
Domains: Transaldolase (PF00923)

Reactions:
reaction R01827 (experimental data)

Pathways:
Glucose-6-phosphate dehydrogenase deficiency (SMP00518); Pentose phosphate pathway (map00030); pentose phosphate pathway; Ribose-5-phosphate isomerase deficiency (SMP00519); Transaldolase deficiency (SMP00520); Warburg Effect (SMP00654)

Associated metabolites:
D-Erythrose 4-phosphate; D-Sedoheptulose 7-phosphate; Fructose 6-phosphate; Glyceraldehyde 3-phosphate; Sedoheptulose; Zolpidem; Beta-D-Fructose 6-phosphate; D-Erythrose

Gene Ontology:
Biological process: pentose-phosphate shunt; energy reserve metabolic process; xylulose biosynthetic process; fructose 6-phosphate metabolic process; pentose-phosphate shunt, non-oxidative branch; glyceraldehyde-3-phosphate metabolic process
Cellular component: cytosol
Component: cell part; intracellular part; cytoplasm
Function: transferase activity; catalytic activity; transferase activity, transferring aldehyde or ketonic groups; transaldolase activity
Molecular function: sedoheptulose-7-phosphate:D-glyceraldehyde-3-phosphate glyceronetransferase activity; monosaccharide binding
Process: glucose metabolic process; metabolic process; pentose-phosphate shunt; glucose catabolic process; hexose metabolic process; monosaccharide metabolic process; alcohol metabolic process; small molecule metabolic process; carbohydrate metabolic process; primary metabolic process

References:
PMID 14702039, PMID 15489334, PMID 19608861, PMID 19690332, PMID 17081983, PMID 8300619, PMID 9339383, PMID 9524206, PMID 10702296, PMID 11283793